CAPRIN1: innate immunity interactions
Curated in InnateDB. Organism: Homo sapiens.

- BMI1 interacts with CAPRIN1 (physical association). coimmunoprecipitation, epithelial cell, prostate gland, PMID 24457600; affinity chromatography technology, PMID 24457600
- CAPRIN1 physically interacts with PRKRA (physical interaction). coimmunoprecipitation, PMID 25784705
- Complex of 3 interactors (physical association). pull down, PMID 25784705
- RNF2 interacts with CAPRIN1 (physical association). anti bait coimmunoprecipitation, epithelial cell, prostate gland, PMID 24457600; affinity chromatography technology, PMID 24457600
- Ubiquitination reaction involving CAPRIN1 and UBB (ubiquitination reaction). ubiquitinase assay, T cell, T-lymphocyte cell line, PMID 24816145